Organism: Mus musculus

Ligands in cell-cell communication lists:
1. Fst (Follistatin): listed by OmniPath ligrecextra; stimulation
2. Inhba (Inhibin beta A chain): listed by OmniPath ligrecextra; inhibition
3. Inhbb (Inhibin beta B chain): listed by OmniPath ligrecextra; inhibition
4. Inhbc (Inhibin beta C chain): listed by OmniPath ligrecextra; inhibition
5. Inhbe (Inhibin beta E chain): listed by OmniPath ligrecextra; inhibition
6. Lefty1 (Left-right determination factor 1): listed by OmniPath ligrecextra; inhibition
7. Lefty2 (Left-right determination factor 2): listed by OmniPath ligrecextra; inhibition

Receptor: Gdf1
Protein name: Embryonic growth/differentiation factor 1